MNXR158707: Medium-Chain Acyl Coenzyme A Dehydrogenase

Reaction: (8Z,11Z,14Z)-eicosatrienoyl-CoA + FAD = FADH2 + (2E,8Z,11Z,14Z)-eicosatetraenoyl-CoA + 2 H(+)
Mass and charge balanced.

The same reaction in each source database:
- BiGG HMR_3448 (Medium-Chain Acyl Coenzyme A Dehydrogenase): Flavin adenine dinucleotide reduced + Trans-2-cis,cis,cis-8,11,14-eicosatetraenoyl-CoA = Flavin adenine dinucleotide oxidized + Dihomo-gamma-linolenyl coenzyme A
- VMH HMR_3448: Flavin adenine dinucleotide oxidized + dihomo-gamma-linolenyl coenzyme A => Flavin adenine dinucleotide reduced + trans-2-cis,cis,cis-8,11,14-eicosatetraenoyl-CoA
